Adenosylcobalamin biosynthesis in Ruthia magnifica subsp. Calyptogena magnifica

Class: Cofactor biosynthesis

Sub-pathway: precorrin-2 from uroporphyrinogen III
Step 1 of 1: Siroheme synthase, gene cysG (Rmag_0270), UniProt A1AVU5, EC 2.1.1.107, 1.3.1.76, 4.99.1.4
  uroporphyrinogen III + 2 S-adenosyl-L-methionine = precorrin-2 + 2 S-adenosyl-L-homocysteine + H(+) [RHEA:32459]
  precorrin-2 + NAD(+) = sirohydrochlorin + NADH + 2 H(+) [RHEA:15613]
  siroheme + 2 H(+) = sirohydrochlorin + Fe(2+) [RHEA:24360]
  Evidence for the pathway: by sequence model

Sub-pathway: sirohydrochlorin from precorrin-2
Step 1 of 1: Siroheme synthase, gene cysG (Rmag_0270), UniProt A1AVU5, EC 2.1.1.107, 1.3.1.76, 4.99.1.4
  uroporphyrinogen III + 2 S-adenosyl-L-methionine = precorrin-2 + 2 S-adenosyl-L-homocysteine + H(+) [RHEA:32459]
  precorrin-2 + NAD(+) = sirohydrochlorin + NADH + 2 H(+) [RHEA:15613]
  siroheme + 2 H(+) = sirohydrochlorin + Fe(2+) [RHEA:24360]
  Evidence for the pathway: by sequence model
